NAMPT (Homo sapiens): relations recorded in Comparative Toxicogenomics Database
Pathway Commons computed the links between genes from records about chemicals. Many just mean that two genes share a chemical or a treatment in the cited papers.

NAMPT catalyses a step that precedes the step catalysed by ABCC3 [PMID 23315983, 35066093]; AGT [PMID 23315983, 28235592]; AKR1C2 [PMID 11158055, 23315983]; AKR1C3 [PMID 19010312, 20036328, 23315983, 25463305]; AKR1C4 [PMID 11158055, 23315983]; AKR1D1 [PMID 18624455, 23315983]; CGA [PMID 18401014, 19228890, 19603415, 20610540, 23315983, 25016925 and 3 more]; CXCL8 [PMID 15780010, 23315983]; FLG [PMID 23315983, 30245359]; FSHB [PMID 15781295, 15967414, 16837613, 17954979, 18401014, 18635743 and 8 more]; IL1B [PMID 20133848]; INHBA [PMID 20660033, 23315983]; LHB [PMID 15525572, 15967414, 16303614, 16522735, 17379658, 17760987 and 8 more]; PAEP [PMID 17649829, 23315983]; SRD5A1 [PMID 23183084, 23315983, 25463305]; TGFB1 [PMID 18635743, 23315983].
NAMPT changes the state of ABCG5 [PMID 17055487, 23315983]; ABCG8 [PMID 17055487, 23315983]; ACYP1 [PMID 23315983, 27156127]; ADORA1 [PMID 19698761, 23315983]; AGR2 [PMID 20531310, 23315983]; AGT [PMID 19698761, 23315983]; AHR [PMID 10478797, 15026081, 16489025, 16675542, 20436506, 20631324 and 4 more]; AICDA [PMID 19139166, 23315983]; AKT1 [PMID 19435893, 23315983]; APP [PMID 12182891, 23315983]; AR [PMID 12676605, 14565775, 14751673, 15597887, 15994348, 17021048 and 9 more]; ARF6 [PMID 23315983, 27156127]; ARNT [PMID 16675542, 22071320, 22235307, 23315983, 24299737]; ATP4A [PMID 23315983, 27156127]; ATP5PF [PMID 15949477, 20133848]; BCL2 [PMID 17136320, 20133848]; BECN1 [PMID 21034808, 23315983]; BID [PMID 12574206, 16413991, 19095654, 19464277, 20133848, 22615136 and 4 more]; BLOC1S1 [PMID 23315983, 29389661, 32088792]; BRCA1 [PMID 16417649, 16489025, 20631324, 23315983]; BRD8 [PMID 23315983, 29389661, 32088792]; BTRC [PMID 23315983, 26990689]; C2CD3 [PMID 23315983, 27156127]; CACNA1E [PMID 23197648, 23315983]; CACNB3 [PMID 23197648, 23315983].
NAMPT changes the state of CAD [PMID 16675542, 23315983]; CAPN1 [PMID 23315983, 24440569]; CARM1 [PMID 20360387, 23315983]; CASP3 [PMID 15615701, 19095654, 19347870, 19464277, 20133848, 21732360 and 7 more]; CASP9 [PMID 23315983, 33484789]; CATSPERE [PMID 23315983, 27156127]; CBX3 [PMID 23315983, 27156127]; CCDC158 [PMID 23315983, 27156127]; CCDC47 [PMID 23315983, 27156127]; CCL2 [PMID 10614622, 23315983]; CCN5 [PMID 23315983, 29389661]; CCND1 [PMID 9705214, 19838210, 23315983]; CCNE1 [PMID 23315983, 23624423]; CCNG2 [PMID 22596188, 23315983]; CD58 [PMID 23315983, 27156127]; CDC14A [PMID 23315983, 27156127]; CDK2 [PMID 9705214, 18850315, 23315983]; CDK4 [PMID 9705214, 23315983]; CDKN1A [PMID 9705214, 18850315, 20696891, 23315983, 23684557]; CDKN1B [PMID 18850315, 23315983]; CEBPB [PMID 17395694, 23315983]; CHD9 [PMID 23315983, 29389661]; CHRNA3 [PMID 11711029, 23315983]; CHRNA4 [PMID 11517245, 23315983]; CHRNB2 [PMID 11517245, 23315983].
NAMPT changes the state of CHRNB4 [PMID 11711029, 23315983]; CNOT1 [PMID 23315983, 29389661]; COG3 [PMID 23315983, 27156127]; COMT [PMID 23315983, 30684530]; CREBBP [PMID 16417649, 17872375, 19620290, 19698761, 23315983, 24771768 and 5 more]; CRH [PMID 20702571, 23315983]; CRHR1 [PMID 20702571, 23315983]; CTNNB1 [PMID 23315983, 26990689, 27156127]; CTSD [PMID 2278856, 7498097, 7909315, 8384872, 8385571, 17157789 and 3 more]; CXCL12 [PMID 20549624, 23315983]; CXCL8 [PMID 16517565, 19401270, 23315983]; CYC1 [PMID 23315983, 27156127]; CYP17A1 [PMID 14522586, 23315983]; CYP1A1 [PMID 15026081, 15837795, 15964790, 16675542, 22235307, 23315983 and 1 more]; CYP1B1 [PMID 19563207, 22071320, 23315983, 24299737]; CYP2A6 [PMID 17646279, 23315983]; CYP2C9 [PMID 21768169, 23315983]; CYP3A4 [PMID 9047321, 23315983]; DEK [PMID 23071688, 23315983]; DHRS9 [PMID 20404318, 23315983]; DHX30 [PMID 23315983, 29389661]; DNAJA3 [PMID 23315983, 27156127]; DNAJB11 [PMID 23315983, 27156127]; DNMT1 [PMID 20631324, 23315983, 32986415]; DNMT3B [PMID 23315983, 30684530].
NAMPT changes the state of DYSF [PMID 23315983, 27156127]; E2F1 [PMID 23315983, 28880708]; EDN1 [PMID 21795739, 23315983]; EFHD2 [PMID 23315983, 27156127]; EFR3A [PMID 23315983, 27156127]; EGFR [PMID 23315983, 31468104]; EIF2S1 [PMID 23315983, 27156127]; ENAH [PMID 23315983, 27156127]; EP300 [PMID 16489025, 23315983, 23665804, 24771768, 25088689, 25725483 and 4 more]; ESR1 [PMID 8858116, 9048584, 9168004, 9391166, 9439733, 9460653 and 201 more]; ESR2 [PMID 8650195, 9492041, 10619402, 10964929, 11014220, 11258963 and 60 more]; ESRRG [PMID 22935422, 23315983]; EZH2 [PMID 23315983, 25088689]; FAS [PMID 19139166, 23315983]; FHL2 [PMID 15666801, 23315983]; FLNC [PMID 23315983, 27156127]; FLT1 [PMID 19828145, 23315983]; FOS [PMID 17157789, 23315983]; FOXM1 [PMID 20208560, 23315983]; FOXO1 [PMID 21768169, 23315983]; G6PC1 [PMID 21768169, 23315983]; GH1 [PMID 15772906, 23315983]; GIPC1 [PMID 23315983, 27156127]; GLUD1 [PMID 23315983, 27156127]; GNA12 [PMID 23315983, 27156127].
NAMPT changes the state of GNAQ [PMID 23315983, 23665804, 27156127, 29389661, 32088792]; GNB3 [PMID 23315983, 27156127]; GNRH1 [PMID 10566683, 23315983]; GPC4 [PMID 23315983, 27156127]; GPER1 [PMID 17088055, 21300668, 23315983, 25616260, 28858478, 29790728]; GPS2 [PMID 19858209, 23315983]; GREB1 [PMID 20068169, 20846786, 23019147, 23315983, 23583297, 24299737 and 2 more]; GSK3B [PMID 23315983, 26990689]; GSN [PMID 23315983, 29389661]; H1-3 [PMID 23315983, 27156127]; H19 [PMID 17962382, 23315983]; HDAC1 [PMID 16489025, 23315983, 30684530]; HELZ2 [PMID 23315983, 29389661, 32088792]; HNF4A [PMID 21768169, 23315983]; HOXA10 [PMID 15236964, 15890768, 23315983]; HOXB9 [PMID 23315983, 27182052]; HOXC6 [PMID 23315983, 25725483]; HR [PMID 23315983, 29389661]; HSD11B1 [PMID 23315983, 25526675]; HSD17B10 [PMID 23315983, 25526675, 27156127]; HSD17B2 [PMID 21972996, 23315983]; HSDL2 [PMID 23315983, 25526675]; HSF2 [PMID 17395694, 23315983]; HSPA7 [PMID 23315983, 27156127]; HSPB1 [PMID 11174852, 19698761, 23315983].
NAMPT changes the state of HSPB8 [PMID 22071320, 23315983, 31614463]; HSPH1 [PMID 23315983, 31614463]; HTR1A [PMID 21990073, 23315983]; IDH3A [PMID 23315983, 27156127]; IGF1 [PMID 15809018, 17872375, 19920132, 23315983]; IGF1R [PMID 16024245, 19815064, 23094148, 23315983]; IGF2 [PMID 16037384, 23315983]; IGFBP1 [PMID 20085912, 23315983, 26604029]; IGFBP2 [PMID 15809018, 23315983]; IGFBP3 [PMID 15809018, 23315983]; IL11 [PMID 20074812, 23315983]; IL12A [PMID 20130130, 23315983]; IL12B [PMID 20130130, 23315983]; IL1B [PMID 16934544, 23315983]; IL1RN [PMID 16934544, 23315983]; IL2 [PMID 20133848, 22429591]; IL6 [PMID 12538720, 15528032, 15983630, 16134523, 17000234, 17266178 and 7 more]; ILK [PMID 23315983, 29389661, 32088792]; INF2 [PMID 23315983, 27156127]; INHBA [PMID 17636213, 23315983]; IRS1 [PMID 19435893, 23315983]; ITGB3BP [PMID 23315983, 29389661]; JMJD1C [PMID 23315983, 29389661]; JPT2 [PMID 23315983, 27156127]; JUN [PMID 17088408, 17395694, 23315983].
NAMPT changes the state of JUND [PMID 23019147, 23315983]; KARS1 [PMID 23315983, 27156127]; KAT2B [PMID 23315983, 24771768]; KAT5 [PMID 23315983, 29389661, 32088792]; KHDRBS2 [PMID 23315983, 27156127]; KLK3 [PMID 15950459, 23315983]; KLRC1 [PMID 17962382, 23315983]; KLRC3 [PMID 17395694, 23315983]; KMT2B [PMID 23315983, 29389661]; KMT2C [PMID 23315983, 25088689, 25725483, 27182052]; KMT2D [PMID 23315983, 25088689, 32088792]; KRT19 [PMID 20160136, 23315983]; KRT28 [PMID 23315983, 27156127]; KRT33B [PMID 23315983, 27156127]; L1CAM-AS1 [PMID 23315983, 27156127]; LCN2 [PMID 19698761, 23315983]; LCOR [PMID 23315983, 23665804, 29389661, 32088792]; LEP [PMID 16048798, 23315983]; LHB [PMID 909588, 3299987, 16614383, 17629525, 23315983]; LHX4 [PMID 23315983, 31614463]; LLGL2 [PMID 17962382, 23315983]; LMNB2 [PMID 23315983, 27156127]; LRRFIP1 [PMID 23315983, 27156127]; MAGOH [PMID 23315983, 27156127]; MAP4K3 [PMID 23019147, 23315983].
NAMPT changes the state of MBD2 [PMID 20631324, 23315983, 30684530]; MED1 [PMID 15650019, 23315983, 29389661, 32088792]; MED25 [PMID 23315983, 27273787]; MEN1 [PMID 23315983, 29389661]; MGMT [PMID 23315983, 29389661]; MIR34B [PMID 22113133, 23315983]; MMP1 [PMID 17157789, 23315983]; MMP2 [PMID 11929863, 17561096, 20133848, 23315983, 36142876]; MMP3 [PMID 16009159, 23315983]; MMP7 [PMID 16009159, 23315983]; MMP9 [PMID 20951759, 23315983]; MT-ATP6 [PMID 21034808, 23315983]; MTA1 [PMID 23315983, 29389661]; MYC [PMID 17157789, 19698761, 23071688, 23315983]; MYH10 [PMID 16901965, 23315983]; N4BP3 [PMID 23315983, 27156127]; NCOA1 [PMID 10964929, 15236964, 15650019, 16489025, 16819505, 17135255 and 12 more]; NCOA2 [PMID 10964929, 15084758, 17395694, 17872375, 19838210, 20404318 and 7 more]; NCOA3 [PMID 17157789, 17395694, 17872375, 17910454, 18997820, 19620290 and 10 more]; NCOA6 [PMID 23315983, 23665804, 29389661, 32088792]; NCOR1 [PMID 17157789, 17872375, 19698761, 19858209, 20696891, 23315983 and 3 more]; NCOR2 [PMID 19698761, 23315983]; NDUFS3 [PMID 23315983, 27156127]; NELFB [PMID 23315983, 23665804, 29389661, 32088792]; NEMF [PMID 23315983, 27156127].
NAMPT changes the state of NFKB1 [PMID 10614622, 23315983]; NFKBIB [PMID 23315983, 29389661, 32088792]; NKD1 [PMID 17962382, 23315983]; NMNAT1 [PMID 23315983, 24771768]; NOTCH1 [PMID 19838210, 23315983]; NR0B1 [PMID 23315983, 29389661, 32088792]; NR0B2 [PMID 23315983, 29389661, 32088792]; NR1I2 [PMID 14613717, 15650019, 16054614, 21291553, 22223399, 23315983]; NR1I3 [PMID 21768169, 23315983]; NR3C1 [PMID 16507850, 17509631, 18060946, 23183181, 23315983]; NRBF2 [PMID 23315983, 29389661]; NRIP1 [PMID 22071320, 23315983, 23383871, 23665804, 29389661, 32088792]; NSD1 [PMID 23315983, 29389661, 32088792]; NTPCR [PMID 23315983, 27156127]; ORM1 [PMID 8946472, 16901474, 23315983]; ORM2 [PMID 8946472, 23315983]; P2RX4 [PMID 23315983, 27156127]; PABPN1 [PMID 23315983, 27156127]; PAK6 [PMID 23315983, 29389661, 32088792]; PAPSS1 [PMID 23315983, 27156127]; PARP1 [PMID 20133848, 21732360, 21990073, 23315983, 24100277]; PCK1 [PMID 21768169, 23315983]; PDGFA [PMID 15866426, 23315983]; PDGFB [PMID 15866426, 23315983]; PDK3 [PMID 23315983, 27156127].
NAMPT changes the state of PELP1 [PMID 23315983, 23665804, 29389661, 32088792]; PGAM4 [PMID 23315983, 27156127]; PGR [PMID 1544902, 4375319, 7414049, 8812239, 14579009, 14667981 and 11 more]; PHB2 [PMID 18997820, 23315983]; PIAS1 [PMID 15666801, 23315983]; PLAT [PMID 3119194, 23315983]; PLEKHG3 [PMID 23315983, 27156127]; PNRC1 [PMID 23315983, 29389661, 32088792]; PNRC2 [PMID 23315983, 23665804]; POLR2A [PMID 23315983, 25725483, 27182052]; POU5F1 [PMID 22132214, 23315983, 27551335]; PPARA [PMID 23315983, 29134746]; PPARGC1A [PMID 23315983, 29389661, 32088792]; PPARGC1B [PMID 23315983, 29389661]; PPRC1 [PMID 23315983, 23665804, 29389661, 32088792]; PRAME [PMID 23315983, 23665804, 29389661, 32088792]; PRKCE [PMID 23315983, 31614463]; PRL [PMID 3141044, 9112368, 10652244, 12030773, 15811834, 15950373 and 14 more]; PRNP [PMID 19697239, 20133848]; PROX1 [PMID 23315983, 29389661, 32088792]; PSME3 [PMID 23315983, 27156127]; PTGS2 [PMID 17872375, 23315983]; PTHLH [PMID 9790998, 23315983]; PTK2 [PMID 9860891, 11335189, 11583108, 11875334, 12387416, 12402979 and 61 more]; PUF60 [PMID 23315983, 27156127].
NAMPT changes the state of RABEP1 [PMID 23315983, 27156127]; RB1 [PMID 23315983, 28880708]; RBBP7 [PMID 23315983, 27156127]; RBL2 [PMID 23315983, 29389661]; RCOR1 [PMID 23315983, 24771768]; RELA [PMID 10614622, 23315983, 24771768]; RFFL [PMID 23315983, 27156127]; RORA [PMID 21359227, 23315983]; SCAND1 [PMID 23315983, 32088792]; SEMG1 [PMID 23315983, 27156127]; SERPINB9 [PMID 14617632, 23315983]; SF1 [PMID 23315983, 27156127]; SHBG [PMID 15081833, 15556074, 23315983, 25349334]; SHC1 [PMID 16024245, 23094148, 23315983]; SIN3A [PMID 19620290, 23315983]; SIRT1 [PMID 23315983, 24771768]; SIRT2 [PMID 23315983, 24771768]; SLC25A1 [PMID 23315983, 27156127]; SLC30A9 [PMID 23315983, 23665804, 29389661]; SMC4 [PMID 23315983, 27156127]; SMPDL3B [PMID 23315983, 27156127]; SMYD1 [PMID 23315983, 27156127]; SNRPF [PMID 23315983, 27156127]; SOCS3 [PMID 16055089, 23315983]; SORBS1 [PMID 23315983, 27156127].
NAMPT changes the state of SP1 [PMID 16675542, 17088408, 23315983, 23733894]; SPAG1 [PMID 23315983, 27156127]; SPATA13 [PMID 17962382, 23315983]; SPTB [PMID 23315983, 27156127]; SRA1 [PMID 23315983, 34499926]; SRC [PMID 23315983, 31468104]; SRPRB [PMID 23315983, 27156127]; STUB1 [PMID 16037132, 23315983]; SULT1E1 [PMID 23315983, 23959441]; TFF1 [PMID 8168101, 14617632, 16972788, 17157789, 17872378, 19698761 and 10 more]; TFF2 [PMID 20696891, 23315983]; TGFB1 [PMID 16403803, 23315983]; TGFB1I1 [PMID 23315983, 29389661]; THEM6 [PMID 23315983, 27156127]; THRAP3 [PMID 23315983, 27156127]; TMEM121B [PMID 17962382, 20404318, 23315983]; TMEM205 [PMID 23315983, 27156127]; TNF [PMID 15866426, 23315983, 32328699]; TOMM70 [PMID 23315983, 27156127]; TP53 [PMID 17136320, 20133848, 22113133, 22886373, 23315983]; TRAF6 [PMID 23315983, 29625166]; TRERF1 [PMID 23315983, 29389661]; TRIM2 [PMID 23315983, 27156127]; TRIM24 [PMID 23315983, 32088792]; TRIP4 [PMID 23315983, 32088792].
NAMPT changes the state of TRRAP [PMID 23315983, 23665804, 32088792]; TSC22D3 [PMID 23183181, 23315983]; TSFM [PMID 23315983, 27156127]; TSKU [PMID 22071320, 23315983]; TTF1 [PMID 19698761, 23315983]; TUBB2A [PMID 23315983, 27156127]; TXNRD1 [PMID 23315983, 23665804, 29389661, 32088792]; UBE2I [PMID 15666801, 23315983]; UBE3A [PMID 23315983, 23665804, 29389661]; VDR [PMID 17088408, 23315983]; VEGFA [PMID 16888808, 17289903, 18252963, 19828145, 23315983, 30851587]; VIM [PMID 23315983, 27156127]; WIPI1 [PMID 23315983, 29389661, 32088792]; WWC1 [PMID 23315983, 31614463]; XBP1 [PMID 20068169, 23315983, 25721606]; ZNHIT3 [PMID 23315983, 29389661, 32088792].
NAMPT controls consumption of ethanol [PMID 20133848].
NAMPT controls expression of CCND1; CTNNB1.
NAMPT controls production of 17beta-estradiol [PMID 23315983]; NAD [PMID 23834033, 25505128]; progesterone [PMID 23315983]; reactive oxygen species [PMID 20133848].
NAMPT has its expression controlled by INS [PMID 20699433]; PARP1 [PMID 25533949]; SIRT1 [PMID 23315983].
NAMPT has its state changed by AGL [PMID 23536823, 24700805]; AHR [PMID 8738555, 23536823]; DEK [PMID 23536823, 28558019]; ESR1 [PMID 23536823, 31520823]; FAM66C [PMID 23536823, 34418280]; FGF21 [PMID 15902306, 23536823]; G3BP1 [PMID 23536823, 35945655]; HNF1B [PMID 23536823, 32623698]; IGF1 [PMID 23536823, 29330302]; INS [PMID 3511099, 7956951, 8725009, 8895337, 9589670, 11162573 and 20 more]; KCND2 [PMID 23536823, 34418280]; LPL [PMID 20628023, 23536823]; MIR23B [PMID 23536823, 34418280]; NAT2 [PMID 23536823]; NR0B2 [PMID 22062806, 23536823]; NR1I2 [PMID 23536823, 24204015, 26616219]; NUPR1 [PMID 16822955, 23536823]; PKM [PMID 22574221, 23536823]; PON2 [PMID 16185677, 23536823]; PPARA [PMID 20404010, 23536823]; PPARG [PMID 23536823, 32623698]; RBP4 [PMID 23536823, 31228551]; RETN [PMID 14671216, 23536823]; RNASEL [PMID 23536823, 24651439]; SGK2 [PMID 23536823, 24204015].
NAMPT has its state changed by SIRT1 [PMID 24603648]; SLC2A1 [PMID 21265952, 23536823, 23615963]; SLC5A1 [PMID 23536823, 23927891]; TNF [PMID 7956951, 20943792, 23536823]; YWHAZ [PMID 23536823, 35945655].
NAMPT is affected by (-)-demecolcine [PMID 23649840]; 1-chloro-2,4-dinitrobenzene [PMID 17374397, 19371601]; 1-fluoro-2,4-dinitrobenzene [PMID 21362464]; 14-Deoxy-11,12-didehydroandrographolide [PMID 22101062]; 17beta-estradiol [PMID 22574217]; 2,3,7,8-tetrachlorodibenzodioxine [PMID 16697128, 20106945, 21041162]; 4,4'-sulfonyldiphenol [PMID 34186270]; 4-(ethoxymethylene)-2-phenyloxazol-5-one [PMID 17374397]; 6-chloro-2,3,4,9-tetrahydro-1H-carbazole-1-carboxamide [PMID 24603648]; Arsenic Trioxide [PMID 28501332]; Bisphenol B [PMID 34186270]; CGP 52608 [PMID 28238834]; CHIR 99021 [PMID 32005247]; Delta(9)-tetrahydrocannabinol [PMID 18454173, 32103029]; Glucose [PMID 20068143, 23536823]; Lactic Acid [PMID 30851411]; Manganese [PMID 17175027]; N(alpha)-methyl-L-tryptophan [PMID 31054353]; NMN zwitterion [PMID 32005247]; Resveratrol [PMID 23717508, 24603648, 25533949]; Rosiglitazone [PMID 21694775, 23315983]; S-(1,2-dichlorovinyl)-L-cysteine [PMID 35811015]; Tolmetin glucuronide [PMID 26528891]; Vincristine [PMID 23649840]; aflatoxin B1 [PMID 27153756].
NAMPT is affected by all-trans-retinoic acid [PMID 17218384, 33167477]; alpha phellandrene [PMID 25075043]; ammonium hexachloroplatinate [PMID 19371601]; aristolochic acid A [PMID 33212167]; arsenite(3-) [PMID 22959463]; azoxystrobin [PMID 33512557]; benzene [PMID 15929907]; benzo[a]pyrene [PMID 20064835, 20106945, 21569818, 22228805]; benzo[a]pyrene diol epoxide I [PMID 19150397, 20018196]; berberine [PMID 26712469]; bisphenol A [PMID 34186270, 37567409]; bisphenol F [PMID 34186270]; cadmium atom [PMID 35301059, 37325564]; cadmium dichloride [PMID 25596134, 25993096]; calcitriol [PMID 21592394]; carbamazepine [PMID 25979313]; carteolol [PMID 37120125]; chloroacetaldehyde [PMID 25596134]; cidofovir anhydrous [PMID 25596134]; cisplatin [PMID 20705681, 27594783]; copper(II) sulfate [PMID 19549813]; crocidolite asbestos [PMID 25757056]; cyclosporin A [PMID 20106945, 25596134, 27989131]; deguelin [PMID 33512557]; deoxynivalenol [PMID 31863870, 35307453].
NAMPT is affected by dexamethasone [PMID 19853017, 21041162, 25047013]; diazoxide [PMID 23536823]; dicrotophos [PMID 28302478]; dimethylarsinous acid [PMID 23487506]; dioxygen [PMID 25596134]; disodium selenite [PMID 24383545]; divanadium pentaoxide [PMID 17459161]; doxorubicin [PMID 29385562, 29803840]; ethylbenzene [PMID 26018793]; eugenol [PMID 17374397]; hydralazine [PMID 17183730]; ibuprofen [PMID 25596134]; isotretinoin [PMID 20436886]; ivermectin [PMID 32959892]; lead(0) [PMID 28903495]; leflunomide [PMID 28988120]; lipopolysaccharide [PMID 20699433, 21362464, 35811015]; manganese(II) chloride [PMID 17175027]; metformin [PMID 23315983]; naphthoquinone [PMID 23811387]; nickel atom [PMID 24768652, 25583101]; nickel sulfate [PMID 17374397]; nicotinamide [PMID 26712469]; nifedipine [PMID 23536823]; paclitaxel [PMID 20705681].
NAMPT is affected by perfluorooctane-1-sulfonic acid [PMID 27153767]; picoxystrobin [PMID 33512557]; quinoline [PMID 18645022]; rotenone [PMID 18486613, 33512557]; sodium arsenite [PMID 21281968, 25493608]; sunitinib [PMID 31533062]; tanespimycin [PMID 31370342]; temozolomide [PMID 31758290]; testosterone [PMID 21592394, 21669218, 33359661]; tetrathiomolybdate(2-) [PMID 37290678]; thiram [PMID 19371601]; toluene [PMID 26018793]; tributylstannane [PMID 19371601]; trichostatin A [PMID 24935251]; triphenyltin analog [PMID 31634547]; troglitazone [PMID 19140230]; uranium atom [PMID 15672453]; valproic acid [PMID 17183730, 23179753, 27188386]; vorinostat [PMID 27188386]; xylene [PMID 26018793]; zoledronic acid [PMID 24714768, 25596134].
NAMPT is in a complex with RORA.